Biotin biosynthesis in Thioalkalivibrio sulfidiphilus (strain HL-EbGR7)

Class: Cofactor biosynthesis

Member: 8-amino-7-oxononanoate synthase, gene bioF (Tgr7_0133), UniProt B8GTH6, EC 2.3.1.47
  6-carboxyhexanoyl-[ACP] + L-alanine + H(+) = (8S)-8-amino-7-oxononanoate + holo-[ACP] + CO2 [RHEA:42288]
  Cofactors: pyridoxal 5'-phosphate
  Evidence for the pathway: by sequence model

Sub-pathway: biotin from 7,8-diaminononanoate
Step 2 of 2: Biotin synthase, gene bioB (Tgr7_0131), UniProt B8GTH4, EC 2.8.1.6
  (4R,5S)-dethiobiotin + (sulfur carrier)-SH + 2 reduced [2Fe-2S]-[ferredoxin] + 2 S-adenosyl-L-methionine = (sulfur carrier)-H + biotin + 2 5'-deoxyadenosine + 2 L-methionine + 2 oxidized [2Fe-2S]-[ferredoxin] [RHEA:22060]
  Cofactors: [4Fe-4S] cluster, [2Fe-2S] cluster
  Evidence for the pathway: by sequence model
